# Regulation of actin cytoskeleton
KEGG reference pathway map04810
Class: Cellular Processes > Cell motility

Interactions and regulation
  Key: -> activation, -| inhibition, => induced expression, =| repressed expression, --- binding, -+- dissociation, ..> indirect effect, -/- lost interaction, ... state change.
  1-Acyl-sn-glycerol 3-phosphate -> LPAR1 group (LPAR1, LPAR2, LPAR4, LPAR5)
  LPAR1 group -> GNA12/GNA13
  GNA12/GNA13 -> ARHGEF1/ARHGEF12
  ARHGEF1/ARHGEF12 -> RHOA
  RHOA -> ROCK1/ROCK2; DIAPH1/DIAPH2
  RHOA -| RAC1/RAC2/RAC3
  RAC1/RAC2/RAC3 -> IQGAP1/IQGAP2_3; BAIAP2; PAK1 group (PAK1, PAK2, PAK3, PAK4, PAK5, PAK6)
  RAC1/RAC2/RAC3 -| the complex of ABI2 + NCKAP1 + CYFIP
  PAK1 group phosphorylates ARHGEF6/ARHGEF7 and LIMK1/LIMK2
  PAK1 group -| MYLK (phosphorylation)
  ARHGEF6/ARHGEF7 -> GIT1; RAC1/RAC2/RAC3
  ARHGEF6/ARHGEF7 -| ARHGEF1/ARHGEF12
  GIT1 -| PXN
  MYLK phosphorylates MYL2 group (MYL2, MYL5, MYL7, MYL9, MYL10, MYL12, MYLPF)
  LIMK1/LIMK2 -| CFL (phosphorylation)
  the complex of ABI2 + NCKAP1 + CYFIP -| the complex of WASF1 + C3ORF10
  the complex of WASF1 + C3ORF10 -> ACTR2 group (ACTR2, ACTR3, ARPC1A_B, ARPC2, ARPC3, ARPC4, ARPC5)
  BAIAP2 -> WASF2
  WASF2 -> ACTR2 group
  ROCK1/ROCK2 -> MYL2 group
  ROCK1/ROCK2 phosphorylates SLC9A1, PIP5K/PIP4K2/PIKFYVE and LIMK1/LIMK2
  ROCK1/ROCK2 -| PPP1C group (PPP1C, PPP1R12A, PPP1R12B, PPP1R12C) (phosphorylation)
  PIP5K/PIP4K2/PIKFYVE is linked to VCL and ACTN1_4 via 1-Phosphatidyl-D-myo-inositol 4,5-bisphosphate/1-Phosphatidyl-1D-myo-inositol 3,4-bisphosphate
  SLC9A1 -> EZR/RDX/MSN
  PPP1C group -| MYL2 group (dephosphorylation)
  DIAPH1/DIAPH2 -> PFN
  CXCL12 -> CXCR4
  CXCR4 -> GNA12/GNA13
  F2 -> F2R
  F2R -> GNA12/GNA13
  INS -> INSRR group (INSRR, EGFR, FGFR1, FGFR2, FGFR3, FGFR4, PDGFRA, PDGFRB)
  INSRR group -> SOS
  SOS -> HRAS group (HRAS, KRAS, NRAS, RRAS, RRAS2, MRAS)
  HRAS group -> ARAF group (ARAF, BRAF, RAF1, MOS); PIK3CA_B_D/PIK3R1_2_3; ARHGEF6
  ARAF group phosphorylates MAP2K1/MAP2K2
  MAP2K1/MAP2K2 phosphorylates ERK
  ERK -| ROCK1/ROCK2 (phosphorylation)
  ARHGEF6 -> RAC1/RAC2/RAC3
  EGF group (EGF, FGF1, FGF2, FGF, FGF19, FGF21, FGF23, PDGFA, PDGFB, PDGFC_D) -> INSRR group
  FN1 -> ITGA1 group (ITGA1, ITGA2, ITGA2B, ITGA3, ITGA4, ITGA5, ITGA6, ITGA7, ITGA8, ITGA9, ITGA10, ITGA11, ITGAV, ITGAL, ITGAM, ITGAX, ITGAD, ITGAE, ITGB1, ITGB2, ITGB3, ITGB4, ITGB5, ITGB6, ITGB7, ITGB8)
  ITGA1 group -> SRC; the complex of CRK + BCAR1 + PTK2
  SRC phosphorylates ARHGAP35
  ARHGAP35 -| RHOA
  the complex of CRK + BCAR1 + PTK2 -> DOCK1
  DOCK1 -> RAC1/RAC2/RAC3
  Acetylcholine -> BDKRB1 group (BDKRB1, BDKRB2, CHRM1, CHRM2, CHRM3, CHRM4, CHRM5)
  BDKRB1 group -> GNG12
  GNG12 -> FGD1/FGD3; PAK1 group
  FGD1/FGD3 -> CDC42
  CDC42 -> PAK1 group; IQGAP1/IQGAP2_3; DIAPH3; WASL
  DIAPH3 -> BAIAP2
  BAIAP2 -> ENAH
  WASL -> ACTR2 group
  KNG -> BDKRB1 group
  C5 group (C5, C6, C7, C8A, C8B, C8G, C9) -> AKT
  AKT -> RGCC (phosphorylation)
  RGCC -> RHOA
  VAV/TIAM1 is linked to PIK3CA_B_D/PIK3R1_2_3 via Phosphatidylinositol-3,4,5-trisphosphate
  VAV/TIAM1 -> RAC1/RAC2/RAC3
  APC -> ARHGEF4_29
  ARHGEF4_29 -> RAC1/RAC2/RAC3
  ACTB_G1 --- ACTR2 group
  CYRI -| RAC1/RAC2/RAC3
  ACTB_G1 --- CFL; PFN; TMSB4
  SSH dephosphorylates CFL
  MYH9s --- ACTB_G1; MYL2 group
  VCL is linked to PIP5K/PIP4K2/PIKFYVE via 1-Phosphatidyl-D-myo-inositol 4,5-bisphosphate/1-Phosphatidyl-1D-myo-inositol 3,4-bisphosphate
  PIP5K/PIP4K2/PIKFYVE -| GSN

Orthologs on the map
  1-phosphatidylinositol-4-phosphate 5-kinase (PIP5K, K00889) [EC 2.7.1.68]: human PIP5K1C, PIP5K1A, PIP5K1B; budding yeast MSS4
  myosin-light-chain kinase (MYLK, K00907) [EC 2.7.11.18]: human MYLK4, MYLK, MYLK2, MYLK3
  1-phosphatidylinositol-5-phosphate 4-kinase (PIP4K2, K00920) [EC 2.7.1.149]: human PIP4K2A, PIP4K2C, PIP4K2B
  1-phosphatidylinositol-3-phosphate 5-kinase (PIKFYVE, FAB1, K00921) [EC 2.7.1.150]: human PIKFYVE; budding yeast FAB1
  phosphatidylinositol-4,5-bisphosphate 3-kinase catalytic subunit alpha/beta/delta (PIK3CA_B_D, K00922) [EC 2.7.1.153]: human PIK3CA, PIK3CB, PIK3CD, PIK3CG
  coagulation factor II (thrombin) (F2, K01313) [EC 3.4.21.5]: human F2
  adenomatosis polyposis coli protein (APC, K02085): human APC2, APC
  phosphoinositide-3-kinase regulatory subunit alpha/beta/delta (PIK3R1_2_3, K02649): human P3R3URF-PIK3R3, PIK3R5, PIK3R1, PIK3R2, PIK3R3
  GTPase HRas (HRAS, K02833): human HRAS
  son of sevenless (SOS, K03099): human SOS1, SOS2; budding yeast CDC25
  kininogen (KNG, BK, K03898): human KNG1
  coagulation factor II (thrombin) receptor (F2R, PAR1, K03914): human F2R
  bradykinin receptor B1 (BDKRB1, K03915): human BDKRB1
  bradykinin receptor B2 (BDKRB2, K03916): human BDKRB2
  complement component 5 (C5, K03994): human C5
  complement component 6 (C6, K03995): human C6
  complement component 7 (C7, K03996): human C7
  complement component 8 subunit alpha (C8A, K03997): human C8A
  complement component 8 subunit beta (C8B, K03998): human C8B
  complement component 8 subunit gamma (C8G, K03999): human C8G
  complement component 9 (C9, K04000): human C9
  muscarinic acetylcholine receptor M1 (CHRM1, K04129): human CHRM1
  muscarinic acetylcholine receptor M2 (CHRM2, K04130): human CHRM2
  muscarinic acetylcholine receptor M3 (CHRM3, K04131): human CHRM3
  muscarinic acetylcholine receptor M4 (CHRM4, K04132): human CHRM4
  muscarinic acetylcholine receptor M5 (CHRM5, K04133): human CHRM5
  C-X-C chemokine receptor type 4 (CXCR4, CD184, K04189): human CXCR4
  lysophosphatidic acid receptor 4 (LPAR4, GPR23, K04275): human LPAR4
  lysophosphatidic acid receptor 1 (LPAR1, EDG2, K04289): human LPAR1
  lysophosphatidic acid receptor 2 (LPAR2, EDG4, K04291): human LPAR2
  guanine nucleotide-binding protein subunit alpha-12 (GNA12, K04346): human GNA12
  guanine nucleotide-binding protein G(I)/G(S)/G(O) subunit gamma-12 (GNG12, K04347): human GNG12, 648044
  epidermal growth factor (EGF, K04357): human EGF
  fibroblast growth factor (FGF, K04358): human FGF1, FGF2, FGF3, FGF4, FGF5, FGF6, FGF7, FGF8, FGF9, FGF10, FGF11, FGF12, FGF13, FGF14, FGF20, FGF21, FGF22, FGF23, FGF18, FGF17, FGF16, FGF19
  platelet-derived growth factor subunit A (PDGFA, K04359): human PDGFA, PDGFB
  epidermal growth factor receptor (EGFR, ERBB1, K04361) [EC 2.7.10.1]: human EGFR
  fibroblast growth factor receptor 1 (FGFR1, CD331, K04362) [EC 2.7.10.1]: human FGFR1
  platelet-derived growth factor receptor alpha (PDGFRA, CD140A, K04363) [EC 2.7.10.1]: human PDGFRA
  B-Raf proto-oncogene serine/threonine-protein kinase (BRAF, K04365) [EC 2.7.11.1]: human BRAF
  RAF proto-oncogene serine/threonine-protein kinase (RAF1, K04366) [EC 2.7.11.1]: human RAF1
  proto-oncogene serine/threonine-protein kinase mos (MOS, K04367) [EC 2.7.11.1]: human MOS
  mitogen-activated protein kinase kinase 1 (MAP2K1, MEK1, K04368) [EC 2.7.12.2]: human MAP2K1
  mitogen-activated protein kinase kinase 2 (MAP2K2, MEK2, K04369) [EC 2.7.12.2]: human MAP2K2
  mitogen-activated protein kinase 1/3 (ERK, MAPK1_3, K04371) [EC 2.7.11.24]: human MAPK1, MAPK3; budding yeast FUS3, KSS1
  Ras-related C3 botulinum toxin substrate 1 (RAC1, K04392): human RAC1
  cell division control protein 42 (CDC42, K04393): human CDC42; budding yeast CDC42
  p21-activated kinase 1 (PAK1, K04409) [EC 2.7.11.1]: human PAK1; budding yeast STE20
  p21-activated kinase 2 (PAK2, K04410) [EC 2.7.11.1]: human PAK2
  C-crk adapter molecule crk (CRK, CRKII, K04438): human CRK, CRKL
  RAC serine/threonine-protein kinase (AKT, K04456) [EC 2.7.11.1]: human AKT3, AKT1, AKT2
  Ras homolog gene family, member A (RHOA, K04513): human RHOA; budding yeast RHO1
  Rho-associated protein kinase 1 (ROCK1, K04514) [EC 2.7.11.39]: human ROCK1, ROCK2
  insulin (INS, K04526): human INS
  guanine nucleotide-binding protein subunit alpha-13 (GNA13, K04639): human GNA13
  insulin receptor-related receptor (INSRR, K05086) [EC 2.7.10.1]: human INSRR
  platelet-derived growth factor receptor beta (PDGFRB, CD140B, K05089) [EC 2.7.10.1]: human PDGFRB
  fibroblast growth factor receptor 2 (FGFR2, CD332, K05093) [EC 2.7.10.1]: human FGFR2
  fibroblast growth factor receptor 3 (FGFR3, CD333, K05094) [EC 2.7.10.1]: human FGFR3
  fibroblast growth factor receptor 4 (FGFR4, CD334, K05095) [EC 2.7.10.1]: human FGFR4
  platelet derived growth factor C/D (PDGFC_D, K05450): human PDGFC, PDGFD
  BAI1-associated protein 2 (BAIAP2, IRSP53, K05627): human BAIAP2
  actin beta/gamma 1 (ACTB_G1, K05692): human ACTB, ACTG1
  actinin alpha 1/4 (ACTN1_4, K05699): human ACTN4, ACTN1, ACTN2, ACTN3
  vinculin (VCL, K05700): human VCL
  tyrosine-protein kinase Src (SRC, K05704) [EC 2.7.10.2]: human SRC
  fibronectin 1 (FN1, K05717): human FN1
  integrin alpha L (ITGAL, CD11a, K05718): human ITGAL
  integrin beta 1 (ITGB1, CD29, K05719): human ITGB1
  FYVE, RhoGEF and PH domain containing 1 (FGD1, K05720): human FGD1
  FYVE, RhoGEF and PH domain containing 3 (FGD3, K05722): human FGD3
  focal adhesion kinase 1 (PTK2, FAK, K05725) [EC 2.7.10.2]: human PTK2
  breast cancer anti-estrogen resistance 1 (BCAR1, CAS, K05726): human BCAR1
  Rho guanine nucleotide exchange factor 6 (ARHGEF6, PIXA, K05729): human ARHGEF6
  guanine nucleotide exchange factor VAV (VAV, K05730): human VAV3, VAV1, VAV2
  T-lymphoma invasion and metastasis-inducing protein 1 (TIAM1, K05731): human TIAM1
  glucocorticoid receptor DNA-binding factor 1 (ARHGAP35, GRLF1, K05732): human ARHGAP35
  p21-activated kinase 3 (PAK3, MRX30, K05733) [EC 2.7.11.1]: human PAK3
  p21-activated kinase 4 (PAK4, K05734) [EC 2.7.11.1]: human PAK4
  p21-activated kinase 6 (PAK6, K05735) [EC 2.7.11.1]: human BUB1B-PAK6, PAK6
  p21-activated kinase 5 (PAK5, PAK7, K05736) [EC 2.7.11.1]: human PAK5
  G protein-coupled receptor kinase interactor 1 (GIT1, K05737): human GIT1
  diaphanous 1 (DIAPH1, K05740): human DIAPH1
  diaphanous 2 (DIAPH2, K05741): human DIAPH2
  solute carrier family 9 (sodium/hydrogen exchanger), member 1 (SLC9A1, NHE1, K05742): human SLC9A1
  LIM domain kinase 1 (LIMK1, K05743) [EC 2.7.11.1]: human LIMK1
  LIM domain kinase 2 (LIMK2, K05744) [EC 2.7.11.1]: human LIMK2
  diaphanous 3 (DIAPH3, DRF3, K05745): human DIAPH3
  enabled (ENAH, MENA, K05746): human ENAH
  WAS protein family, member 2 (WASF2, K05748): human WASF2
  cytoplasmic FMR1 interacting protein (CYFIP, K05749): human CYFIP1, CYFIP2; budding yeast KRE28
  NCK-associated protein 1 (NCKAP1, NAP125, K05750): human NCKAP1, NCKAP1L
  abl interactor 2 (ABI2, K05751): human ABI2
  chromosome 3 open reading frame 10 (C3ORF10, HSPC300, K05752): human BRK1
  WAS protein family, member 1 (WASF1, K05753): human WASF1
  actin related protein 2/3 complex, subunit 5 (ARPC5, K05754): human ARPC5, ARPC5L; budding yeast ARC15
  actin related protein 2/3 complex, subunit 4 (ARPC4, K05755): human ARPC4; budding yeast ARC19
  actin related protein 2/3 complex, subunit 3 (ARPC3, K05756): human ARPC3; budding yeast ARC18
  actin related protein 2/3 complex, subunit 1A/1B (ARPC1A_B, K05757): human ARPC1B, ARPC1A; budding yeast ARC40
  actin related protein 2/3 complex, subunit 2 (ARPC2, K05758): human ARPC2; budding yeast ARC35
  profilin (PFN, K05759): human PFN3, PFN4, PFN1, PFN2; budding yeast PFY1
  paxillin (PXN, K05760): human PXN
  radixin (RDX, K05762): human RDX
  moesin (MSN, K05763): human MSN
  thymosin, beta 4 (TMSB4, K05764): human TMSB4X, TMSB4Y
  cofilin (CFL, K05765): human CFL1, CFL2; budding yeast COF1
  protein phosphatase slingshot (SSH, K05766) [EC 3.1.3.16, 3.1.3.48]: human SSH1, SSH3, SSH2
  Ras GTPase-activating-like protein IQGAP2/3 (IQGAP2_3, K05767): human IQGAP2, IQGAP3; budding yeast IQG1
  gelsolin (GSN, K05768): human GSN, SCIN
  Rho guanine nucleotide exchange factor 4/29 (ARHGEF4_29, ASEF1_2, K05769): human SPATA13, ARHGEF4
  serine/threonine-protein phosphatase PP1 catalytic subunit (PPP1C, K06269) [EC 3.1.3.16]: human PPP1CA, PPP1CB, PPP1CC; budding yeast PPZ2, GLC7, PPZ1, PPQ1
  protein phosphatase 1 regulatory subunit 12A (PPP1R12A, MYPT1, K06270): human PPP1R12A
  integrin alpha M (ITGAM, CD11b, K06461): human ITGAM
  integrin alpha X (ITGAX, CD11c, K06462): human ITGAX
  integrin beta 2 (ITGB2, CD18, K06464): human ITGB2
  integrin alpha 2B (ITGA2B, CD41, K06476): human ITGA2B
  integrin alpha 1 (ITGA1, CD49a, K06480): human ITGA1
  integrin alpha 2 (ITGA2, CD49b, K06481): human ITGA2
  integrin alpha 3 (ITGA3, CD49c, K06482): human ITGA3
  integrin alpha 4 (ITGA4, CD49d, K06483): human ITGA4
  integrin alpha 5 (ITGA5, CD49e, K06484): human ITGA5
  integrin alpha 6 (ITGA6, CD49f, K06485): human ITGA6
  integrin alpha V (ITGAV, CD51, K06487): human ITGAV
  integrin beta 3 (ITGB3, CD61, K06493): human ITGB3
  integrin alpha E (ITGAE, CD103, K06524): human ITGAE
  integrin beta 4 (ITGB4, CD104, K06525): human ITGB4
  integrin alpha 7 (ITGA7, K06583): human ITGA7
  integrin alpha 8 (ITGA8, K06584): human ITGA8
  integrin alpha 9 (ITGA9, K06585): human ITGA9
  integrin alpha 10 (ITGA10, K06586): human 101060422, ITGA10
  integrin alpha 11 (ITGA11, K06587): human ITGA11
  integrin beta 5 (ITGB5, K06588): human ITGB5
  integrin beta 6 (ITGB6, K06589): human ITGB6
  integrin beta 7 (ITGB7, K06590): human ITGB7
  integrin beta 8 (ITGB8, K06591): human ITGB8
  integrin alpha D (ITGAD, CD11d, K06594): human ITGAD
  Rho guanine nucleotide exchange factor 12 (ARHGEF12, LARG, K07532): human ARHGEF12
  GTPase KRas (KRAS, KRAS2, K07827): human KRAS; budding yeast RAS2, RAS1
  GTPase NRas (NRAS, K07828): human NRAS
  Ras-related protein R-Ras (RRAS, K07829): human RRAS
  Ras-related protein R-Ras2 (RRAS2, TC21, K07830): human RRAS2
  Ras-related protein M-Ras (MRAS, K07831): human MRAS
  Ras-related C3 botulinum toxin substrate 2 (RAC2, K07860): human RAC2
  Ras-related C3 botulinum toxin substrate 3 (RAC3, K07861): human RAC3
  ezrin (EZR, VIL2, K08007): human EZR
  lysophosphatidic acid receptor 5 (LPAR5, GPR92, K08390): human LPAR5
  A-Raf proto-oncogene serine/threonine-protein kinase (ARAF, ARAF1, K08845) [EC 2.7.11.1]: human ARAF
  C-X-C motif chemokine 12 (CXCL12, K10031): human CXCL12
  myosin regulatory light chain 2 (MYL2, K10351): human MYL2
  myosin heavy chain 9/10/11/14 (MYH9s, K10352): human MYH15, MYH1, MYH2, MYH3, MYH4, MYH6, MYH7, MYH8, MYH9, MYH10, MYH11, MYH7B, MYH14, MYH13; budding yeast MYO1
  protein phosphatase 1 regulatory subunit 12B (PPP1R12B, MYPT2, K12329): human PPP1R12B
  Rho guanine nucleotide exchange factor 1 (ARHGEF1, K12330): human ARHGEF1
  myosin regulatory light chain 5 (MYL5, K12753): human MYL5
  myosin regulatory light chain 7 (MYL7, K12754): human MYL7
  myosin regulatory light chain 9 (MYL9, K12755): human MYL9
  myosin regulatory light chain 10 (MYL10, K12756): human MYL10
  myosin regulatory light chain 12 (MYL12, K12757): human MYL12B, MYL12A
  fast skeletal myosin light chain 2 (MYLPF, K12758): human MYL11
  dedicator of cytokinesis protein 1 (DOCK1, K13708): human DOCK1
  Rho guanine nucleotide exchange factor 7 (ARHGEF7, PIXB, K13710): human ARHGEF7
  Ras GTPase-activating-like protein IQGAP1 (IQGAP1, K16848): human IQGAP1
  actin-related protein 2 (ACTR2, ARP2, K17260): human ACTR2; budding yeast ARP2
  platelet-derived growth factor subunit B (PDGFB, K17386): human PDGFB
  Rho-associated protein kinase 2 (ROCK2, K17388) [EC 2.7.11.39]: human ROCK2
  protein phosphatase 1 regulatory subunit 12C (PPP1R12C, MBS85, K17457): human PPP1R12C
  fibroblast growth factor 1 (FGF1, K18496): human FGF1
  fibroblast growth factor 2 (FGF2, K18497): human FGF2
  actin-related protein 3 (ACTR3, ARP3, K18584): human ACTR3, ACTR3B, ACTR3C; budding yeast ARP3
  fibroblast growth factor 23 (FGF23, K22428): human FGF23
  fibroblast growth factor 21 (FGF21, K22429): human FGF21
  fibroblast growth factor 19 (FGF19, K22603): human FGF19
  neural Wiskott-Aldrich syndrome protein (WASL, K23612): human WASL; budding yeast LAS17
  regulator of cell cycle RGCC (RGCC, RGC32, K26108): human RGCC
  CYFIP-related Rac1 interactor (CYRI, FAM49, K27976): human CYRIB, CYRIA

Compounds
  1-Acyl-sn-glycerol 3-phosphate (C00681)
  Acetylcholine (C01996)
  1-Phosphatidyl-D-myo-inositol 4,5-bisphosphate (C04637)
  Phosphatidylinositol-3,4,5-trisphosphate (C05981)
  1-Phosphatidyl-1D-myo-inositol 3,4-bisphosphate (C11554)

Network elements (human)
  CXCR4-GNA12/13-Rho signaling pathway (N00405)
  ITGA/B-FAK-RAC signaling pathway (N01068)
  LPA-GNA12/13-RhoA signaling pathway (N01097)
  Actin polymerization (N01161)

Related pathways
  MAPK signaling pathway (map04010)
  Focal adhesion (map04510)
  Adherens junction (map04520)

Cross-references
  GO: 0030036

References
  Burridge K and Wennerberg K. Rho and Rac take center stage. Cell 116:167-79 (2004) doi:10.1016/S0092-8674(04)00003-0
  Schmitz AA et al. Rho GTPases: signaling, migration, and invasion. Exp Cell Res 261:1-12 (2000) doi:10.1006/excr.2000.5049
  Takai Y et al. Small GTP-binding proteins. Physiol Rev 81:153-208 (2001) doi:10.1152/physrev.2001.81.1.153
  Pollard TD. The cytoskeleton, cellular motility and the reductionist agenda. Nature 422:741-5 (2003) doi:10.1038/nature01598
  Ridley AJ et al. Cell migration: integrating signals from front to back. Science 302:1704-9 (2003) doi:10.1126/science.1092053
  Sastry SK and Burridge K. Focal adhesions: a nexus for intracellular signaling and cytoskeletal dynamics. Exp Cell Res 261:25-36 (2000) doi:10.1006/excr.2000.5043
  Fukata M et al. Cell adhesion and Rho small GTPases. J Cell Sci 112 ( Pt 24):4491-500 (1999)
  PubMed ids linked to this entry: 10574699, 11082269, 11082272, 11152757, 12700767, 14657486, 14744429
